IMP biosynthesis via de novo pathway in Coxiella burnetii (strain Dugway 5J108-111)

Class: Purine metabolism

Sub-pathway: 5-amino-1-(5-phospho-D-ribosyl)imidazole from N(2)-formyl-N(1)-(5-phospho-D-ribosyl)glycinamide
Step 2 of 2: Phosphoribosylformylglycinamidine cyclo-ligase, gene purM (CBUD_0265), UniProt A9KBZ3, EC 6.3.3.1
  2-formamido-N(1)-(5-O-phospho-beta-D-ribosyl)acetamidine + ATP = 5-amino-1-(5-phospho-beta-D-ribosyl)imidazole + ADP + phosphate + H(+) [RHEA:23032]
  Location: Cytoplasm
  Evidence for the pathway: by sequence model
